A compound

Properties:
- Formula: C20H18O3
- Exact mass: 306.1256
- Mol weight: 306.35

Reactions:
- trans-3,4-Dihydro-3,4-dihydroxy-7,12-dimethylbenz[a]anthracene + Oxygen + NADPH + H+ <=> this compound + H2O + NADP+ (R09418, EC 1.14.14.1)

Pathways:
- Metabolism of xenobiotics by cytochrome P450 (map00980)
- Chemical carcinogenesis - DNA adducts (map05204)

Networks:
- DNA adduct formation (cancer) (nt06250)

The compound described above: (1aalpha,2beta,3alpha,11calpha)-1a,2,3,11c-Tetrahydro-6,11-dimethylbenzo[6,7]phenanthro[3,4-b]oxirene-2,3-diol
KEGG compound C19559

Cross-references:
- CAS: 86941-58-4
- PubChem: 124490231
- ChEBI: 82558
